Reaction: H+ + NADPH + O2 + Testosterone <-> H2O + NADP+ + 1beta-Hydroxytestosterone (SABIO-RK)

Homo sapiens: quinine 3-monooxygenase (EC 1.14.14.55), CYP3A4 (P08684). Source: Cytochrome P450 3A4-catalyzed testosterone 6{beta}-hydroxylation stereochemistry, kinetic deuterium isotope effects, and rate-limiting steps (PMID 15772082).
  - H+ + NADPH + Testosterone + O2 => H2O + NADP+ + 1beta-Hydroxytestosterone; recombinant; pH 7.4, 37 °C; concentration(Testosterone) 4e-06 to 0.0002 M, kcat 0.1183 ± 0.005 s^-1, kcat/Km(Testosterone) 1.5e+04 ± 1667 M^-1 s^-1, Km(Testosterone) 7.7e-06 ± 1.2e-06 M, kcat 0.2267 ± 0.01 s^-1, Km(Testosterone) 1.5e-05 ± 2e-06 M, concentration(unknown compound) 8e-09 M, Km(Testosterone) 1.7e-05 ± 2e-06 M, kcat 0.115 ± 0.005 s^-1, kcat/Km(Testosterone) 1.5e+04 ± 1667 M^-1 s^-1, kcat/Km(Testosterone) 1e+04 ± 1667 M^-1 s^-1, concentration(Testosterone) 4e-06 to 0.0002 M, concentration(Testosterone) 4e-06 to 0.0002 M